Curated chemical-gene interactions, Comparative Toxicogenomics Database (part 12 of 28)
Organism: Homo sapiens

- 2-bromopalmitate inhibits the reaction [[the compound Chloride results in increased abundance of the compound] which results in increased palmitoylation of KIDINS220 protein] (PMID 38195004)
- [the compound Chloride results in increased abundance of the compound] which results in increased palmitoylation of KIDINS220 protein (PMID 38195004)
- [the compound Chloride results in increased abundance of the compound] which results in decreased expression of KIF15 mRNA (PMID 31738976, 35301059)
- [the compound Chloride results in increased abundance of the compound] which results in increased expression of KIF18A mRNA (PMID 35301059)
- [the compound Chloride results in increased abundance of the compound] which results in increased expression of KIF1B mRNA (PMID 35301059)
- [the compound Chloride results in increased abundance of the compound] which results in increased expression of KIF21A mRNA (PMID 35301059)
- [the compound Chloride results in increased abundance of the compound] which results in increased expression of KIR2DS5 mRNA (PMID 35301059)
- [the compound Chloride results in increased abundance of the compound] which results in decreased expression of KIRREL3 mRNA (PMID 35301059)
- [the compound Chloride results in increased abundance of the compound] which results in decreased expression of KIT mRNA (PMID 29741670)
- [the compound Chloride results in increased abundance of the compound] which results in decreased expression of KLF1 mRNA (PMID 35301059)
- [the compound Chloride results in increased abundance of the compound] which results in decreased expression of KLF7 mRNA (PMID 35301059)
- [the compound Chloride results in increased abundance of the compound] which results in increased expression of KLHDC2 mRNA (PMID 35301059)
- [the compound Chloride results in increased abundance of the compound] which results in increased expression of KLHDC8A mRNA (PMID 35301059)
- [the compound Chloride results in increased abundance of the compound] which results in increased expression of KLHDC8B mRNA (PMID 35301059)
- [the compound Chloride results in increased abundance of the compound] which results in increased expression of KLHL12 mRNA (PMID 35301059)
- [the compound Chloride results in increased abundance of the compound] which results in increased expression of KLHL15 mRNA (PMID 35301059)
- [the compound Chloride results in increased abundance of the compound] which results in increased expression of KLHL23 mRNA (PMID 35301059)
- [the compound Chloride results in increased abundance of the compound] which results in increased expression of KLHL24 mRNA (PMID 35301059)
- [the compound Chloride results in increased abundance of the compound] which results in increased expression of KLHL9 mRNA (PMID 35301059)
- [the compound Chloride results in increased abundance of the compound] which results in decreased expression of KLK13 mRNA (PMID 35301059)
- [the compound Chloride results in increased abundance of the compound] which results in decreased expression of KLK9 mRNA (PMID 35301059)
- KLKB1 protein binds to the compound (PMID 23896426)
- [the compound Chloride results in increased abundance of the compound] which results in decreased expression of KMT2A mRNA (PMID 35301059)
- [the compound Chloride results in increased abundance of the compound] which results in decreased expression of KNDC1 mRNA (PMID 35301059)
- KNG1 protein binds to the compound (PMID 23896426)
- 2-bromopalmitate inhibits the reaction [[the compound Chloride results in increased abundance of the compound] which results in increased palmitoylation of KNTC1 protein] (PMID 38195004)
- [the compound Chloride results in increased abundance of the compound] which results in increased palmitoylation of KNTC1 protein (PMID 38195004)
- [the compound Chloride results in increased abundance of the compound] which results in increased expression of KPNA5 mRNA (PMID 35301059)
- 2-bromopalmitate inhibits the reaction [[the compound Chloride results in increased abundance of the compound] which results in increased palmitoylation of KPNA6 protein] (PMID 38195004)
- [the compound Chloride results in increased abundance of the compound] which results in increased palmitoylation of KPNA6 protein (PMID 38195004)
- [the compound Chloride results in increased abundance of the compound] which results in increased expression of KRABD1 mRNA (PMID 35301059)
- 2-bromopalmitate inhibits the reaction [[the compound Chloride results in increased abundance of the compound] which results in increased palmitoylation of KRT1 protein] (PMID 38195004)
- [the compound Chloride results in increased abundance of the compound] which results in increased palmitoylation of KRT1 protein (PMID 38195004)
- KRT1 protein binds to the compound (PMID 23896426)
- KRT10 protein binds to the compound (PMID 23896426)
- KRT14 protein binds to the compound (PMID 23896426)
- [the compound Chloride results in increased abundance of the compound] which results in increased expression of KRT16 mRNA (PMID 29741670)
- KRT16 protein binds to the compound (PMID 23896426)
- KRT17 protein binds to the compound (PMID 23896426)
- KRT2 protein binds to the compound (PMID 23896426)
- [the compound Chloride results in increased abundance of the compound] which results in decreased expression of KRT28 mRNA (PMID 35301059)
- 2-bromopalmitate inhibits the reaction [[the compound Chloride results in increased abundance of the compound] which results in increased palmitoylation of KRT31 protein] (PMID 38195004)
- [the compound Chloride results in increased abundance of the compound] which results in increased palmitoylation of KRT31 protein (PMID 38195004)
- [the compound Chloride results in increased abundance of the compound] which results in decreased expression of KRT34 mRNA (PMID 35301059)
- [the compound Chloride results in increased abundance of the compound] which results in decreased expression of KRT4 mRNA (PMID 35301059)
- [the compound Chloride results in increased abundance of the compound] which results in increased expression of KRT5 mRNA (PMID 29741670)
- KRT5 protein binds to the compound (PMID 23896426)
- KRT6A protein binds to the compound (PMID 23896426)
- KRT6B protein binds to the compound (PMID 23896426)
- KRT6C protein binds to the compound (PMID 23896426)
- [the compound Chloride results in increased abundance of the compound] which results in decreased expression of KRT7 protein (PMID 33040242)
- [the compound Chloride results in increased abundance of the compound] which results in increased expression of KRT7 mRNA (PMID 36602393)
- [the compound Chloride results in increased abundance of the compound] which results in decreased expression of KRT76 mRNA (PMID 35301059)
- KRT78 protein binds to the compound (PMID 23896426)
- [the compound Chloride results in increased abundance of the compound] which results in increased expression of KRT7-AS mRNA (PMID 36602393)
- 2-bromopalmitate inhibits the reaction [[the compound Chloride results in increased abundance of the compound] which results in increased palmitoylation of KRT83 protein] (PMID 38195004)
- [the compound Chloride results in increased abundance of the compound] which results in increased palmitoylation of KRT83 protein (PMID 38195004)
- 2-bromopalmitate inhibits the reaction [[the compound Chloride results in increased abundance of the compound] which results in increased palmitoylation of KRT9 protein] (PMID 38195004)
- [the compound Chloride results in increased abundance of the compound] which results in increased palmitoylation of KRT9 protein (PMID 38195004)
- KRT9 protein binds to the compound (PMID 23896426)
- [the compound Chloride results in increased abundance of the compound] which results in decreased expression of KRTAP10-10 mRNA (PMID 35301059)
- [the compound Chloride results in increased abundance of the compound] which results in decreased expression of KRTAP10-11 mRNA (PMID 35301059)
- [the compound Chloride results in increased abundance of the compound] which results in decreased expression of KRTAP1-1 mRNA (PMID 35301059)
- [the compound Chloride results in increased abundance of the compound] which results in decreased expression of KRTAP12-1 mRNA (PMID 35301059)
- [the compound Chloride results in increased abundance of the compound] which results in decreased expression of KRTAP12-2 mRNA (PMID 35301059)
- [the compound Chloride results in increased abundance of the compound] which results in decreased expression of KRTAP1-3 mRNA (PMID 35301059)
- [the compound Chloride results in increased abundance of the compound] which results in decreased expression of KRTAP20-1 mRNA (PMID 35301059)
- [the compound Chloride results in increased abundance of the compound] which results in decreased expression of KRTAP21-3 mRNA (PMID 35301059)
- [the compound Chloride results in increased abundance of the compound] which results in increased expression of KRTAP2-2 mRNA (PMID 36602393)
- [the compound Chloride results in increased abundance of the compound] which results in decreased expression of KRTAP2-3 mRNA (PMID 35301059)
- [the compound Chloride results in increased abundance of the compound] which results in increased expression of KRTAP2-3 mRNA (PMID 36602393)
- [the compound Chloride results in increased abundance of the compound] which results in decreased expression of KRTAP2-4 mRNA (PMID 35301059)
- [the compound Chloride results in increased abundance of the compound] which results in decreased expression of KRTAP3-3 mRNA (PMID 35301059)
- [the compound Chloride results in increased abundance of the compound] which results in decreased expression of KRTAP4-6 mRNA (PMID 35301059)
- [the compound Chloride results in increased abundance of the compound] which results in decreased expression of KRTAP5-8 mRNA (PMID 35301059)
- [the compound Chloride results in increased abundance of the compound] which results in decreased expression of KRTAP6-3 mRNA (PMID 35301059)
- [the compound Chloride results in increased abundance of the compound] which results in decreased expression of KRTAP9-1 mRNA (PMID 35301059)
- [the compound Chloride results in increased abundance of the compound] which results in decreased expression of KRTAP9-6 mRNA (PMID 35301059)
- [the compound Chloride results in increased abundance of the compound] which results in decreased expression of KRTAP9-7 mRNA (PMID 35301059)
- [the compound Chloride results in increased abundance of the compound] which results in decreased expression of KRTCAP3 mRNA (PMID 35301059)
- [the compound Chloride results in increased abundance of the compound] which results in increased expression of L1CAM mRNA (PMID 31738976)
- [the compound Chloride results in increased abundance of the compound] which results in increased expression of L3MBTL2 mRNA (PMID 35301059)
- [the compound Chloride results in increased abundance of the compound] which results in increased expression of LACTB2 mRNA (PMID 35301059)
- 2-bromopalmitate inhibits the reaction [[the compound Chloride results in increased abundance of the compound] which results in increased palmitoylation of LAMB1 protein] (PMID 38195004)
- [the compound Chloride results in increased abundance of the compound] which results in increased palmitoylation of LAMB1 protein (PMID 38195004)
- 2-bromopalmitate inhibits the reaction [[the compound Chloride results in increased abundance of the compound] which results in increased palmitoylation of LAMB2 protein] (PMID 38195004)
- [the compound Chloride results in increased abundance of the compound] which results in increased palmitoylation of LAMB2 protein (PMID 38195004)
- [the compound Chloride results in increased abundance of the compound] which results in increased expression of LAMB3 mRNA (PMID 29741670)
- [the compound Chloride results in increased abundance of the compound] which results in decreased expression of LAMC2 mRNA (PMID 35301059)
- 2-bromopalmitate inhibits the reaction [[the compound Chloride results in increased abundance of the compound] which results in increased palmitoylation of LAMP1 protein] (PMID 38195004)
- Acetylcysteine inhibits the reaction [[the compound Chloride results in increased abundance of the compound] which results in increased expression of LAMP1 mRNA] (PMID 31319114)
- [the compound Chloride results in increased abundance of the compound] which results in increased expression of LAMP1 mRNA (PMID 31319114)
- [the compound Chloride results in increased abundance of the compound] which results in increased palmitoylation of LAMP1 protein (PMID 38195004)
- NUPR1 protein affects the reaction [[the compound Chloride results in increased abundance of the compound] which results in increased expression of LAMP1 mRNA] (PMID 31319114)
- 2-bromopalmitate inhibits the reaction [[the compound Chloride results in increased abundance of the compound] which results in increased palmitoylation of LAMP2 protein] (PMID 38195004)
- [the compound Chloride results in increased abundance of the compound] which results in increased palmitoylation of LAMP2 protein (PMID 38195004)
- [the compound Chloride results in increased abundance of the compound] which results in increased expression of LAMTOR3 mRNA (PMID 35301059)
- LAMTOR4 gene SNP affects the susceptibility to the compound (PMID 35646058)
- [the compound Chloride results in increased abundance of the compound] which results in increased expression of LAMTOR5 mRNA (PMID 35301059)
- [the compound Chloride results in increased abundance of the compound] which results in increased expression of LANCL1 mRNA (PMID 35301059)
- [the compound Chloride results in increased abundance of the compound] which results in increased expression of LAP3 mRNA (PMID 35301059)
- [the compound Chloride results in increased abundance of the compound] which results in increased expression of LAP3 protein (PMID 33040242)
- 2-bromopalmitate inhibits the reaction [[the compound Chloride results in increased abundance of the compound] which results in increased palmitoylation of LARS1 protein] (PMID 38195004)
- [the compound Chloride results in increased abundance of the compound] which results in increased palmitoylation of LARS1 protein (PMID 38195004)
- [the compound Chloride results in increased abundance of the compound] which results in increased expression of LARS2 mRNA (PMID 35301059)
- [the compound Chloride results in increased abundance of the compound] which results in decreased expression of LAT2 mRNA (PMID 35301059)
- [the compound Chloride results in increased abundance of the compound] which results in decreased expression of LATS1 mRNA (PMID 35301059)
- LBP protein binds to the compound (PMID 23896426)
- 2-bromopalmitate inhibits the reaction [[the compound Chloride results in increased abundance of the compound] which results in increased palmitoylation of LBR protein] (PMID 38195004)
- [the compound Chloride results in increased abundance of the compound] which results in increased palmitoylation of LBR protein (PMID 38195004)
- [the compound Chloride results in increased abundance of the compound] which results in decreased expression of LCAT mRNA (PMID 35301059)
- [the compound Chloride results in increased abundance of the compound] which results in decreased expression of LCE1C mRNA (PMID 35301059)
- [the compound Chloride results in increased abundance of the compound] which results in decreased expression of LCE1D mRNA (PMID 35301059)
- [the compound Chloride results in increased abundance of the compound] which results in decreased expression of LCE1E mRNA (PMID 35301059)
- [the compound Chloride results in increased abundance of the compound] which results in decreased expression of LCE2B mRNA (PMID 35301059)
- [the compound Chloride results in increased abundance of the compound] which results in increased expression of LCN2 mRNA (PMID 29741670)
- [the compound Chloride results in increased abundance of the compound] which results in decreased expression of LCT mRNA (PMID 35301059)
- [the compound Chloride results in increased abundance of the compound] which results in decreased expression of LDB1 mRNA (PMID 35301059)
- [the compound Chloride results in increased abundance of the compound] which results in decreased expression of LDB2 mRNA (PMID 35301059)
- [the compound Chloride results in increased abundance of the compound] which results in decreased expression of LDB3 mRNA (PMID 35301059)
- 3-methyladenine inhibits the reaction [[the compound Chloride results in increased abundance of the compound] which results in increased expression of LDHA protein] (PMID 34481905, 36336208)
- AZD3965 inhibits the reaction [[the compound Chloride results in increased abundance of the compound] which results in increased expression of LDHA protein] (PMID 36336208)
- [the compound Chloride results in increased abundance of the compound] promotes the reaction [Palmitic Acid results in increased expression of LDHA mRNA] (PMID 39296152)
- [[the compound Chloride results in increased abundance of the compound] which co-treated with Palmitic Acid] results in increased expression of LDHA protein (PMID 39296152)
- [the compound Chloride results in increased abundance of the compound] which results in increased expression of LDHA protein (PMID 33040242, 34481905, 36336208)
- the compound inhibits the reaction [Oxygen deficiency results in increased expression of LDHA mRNA] (PMID 10866824)
- Carbonyl Cyanide m-Chlorophenyl Hydrazone inhibits the reaction [[the compound Chloride results in increased abundance of the compound] which results in increased expression of LDHA protein] (PMID 34481905)
- Sirolimus inhibits the reaction [[the compound Chloride results in increased abundance of the compound] which results in increased expression of LDHA protein] (PMID 36336208)
- [the compound Chloride results in increased abundance of the compound] which results in increased expression of LDHD mRNA (PMID 35301059)
- [the compound Chloride results in increased abundance of the compound] which results in decreased expression of LDLRAD3 mRNA (PMID 35301059)
- Selenium inhibits the reaction [the compound results in increased expression of LDLRAD4 mRNA] (PMID 34773240)
- [the compound Chloride results in increased abundance of the compound] which results in decreased expression of LDOC1 mRNA (PMID 35301059)
- [the compound Chloride results in increased abundance of the compound] which results in decreased expression of LEF1 mRNA (PMID 35301059)
- [the compound Chloride results in increased abundance of the compound] which results in decreased expression of LEF1 protein (PMID 32522577)
- [the compound Chloride results in increased abundance of the compound] which results in increased expression of LEP mRNA (PMID 35301059)
- [the compound Chloride results in increased abundance of the compound] which results in decreased expression of LEPROTL1 mRNA (PMID 35301059)
- [the compound Chloride results in increased abundance of the compound] which results in increased expression of LETM1 mRNA (PMID 35301059)
- Fulvestrant inhibits the reaction [the compound results in decreased expression of LGALS1 mRNA] (PMID 31646340)
- [the compound Chloride results in increased abundance of the compound] inhibits the reaction [Colforsin results in increased expression of LGALS13 mRNA] (PMID 35908931)
- [the compound Chloride results in increased abundance of the compound] which results in decreased expression of LGI1 mRNA (PMID 35301059)
- [the compound Chloride results in increased abundance of the compound] which results in increased expression of LGR4 mRNA (PMID 35301059)
- 2-bromopalmitate inhibits the reaction [[the compound Chloride results in increased abundance of the compound] which results in increased palmitoylation of LHFPL2 protein] (PMID 38195004)
- [the compound Chloride results in increased abundance of the compound] which results in increased palmitoylation of LHFPL2 protein (PMID 38195004)
- [the compound Chloride results in increased abundance of the compound] which results in decreased expression of LHFPL4 mRNA (PMID 35301059)
- [the compound Chloride results in increased abundance of the compound] which results in decreased expression of LHFPL6 mRNA (PMID 35301059)
- [the compound Chloride results in increased abundance of the compound] which results in decreased expression of LHPP mRNA (PMID 35301059)
- [the compound Chloride results in increased abundance of the compound] which results in increased expression of LIFR mRNA (PMID 35301059)
- [the compound Chloride results in increased abundance of the compound] which affects the expression of LIG3 mRNA (PMID 31390735)
- [the compound Chloride results in increased abundance of the compound] which results in increased expression of LIG3 protein (PMID 31390735)
- [the compound Chloride results in increased abundance of the compound] which results in decreased expression of LILRA1 mRNA (PMID 35301059)
- [the compound Chloride results in increased abundance of the compound] which results in decreased expression of LILRA6 mRNA (PMID 35301059)
- [the compound Chloride results in increased abundance of the compound] which results in decreased expression of LILRB2 mRNA (PMID 35301059)
- [the compound Chloride results in increased abundance of the compound] which results in decreased expression of LILRB4 mRNA (PMID 35301059)
- [the compound Chloride results in increased abundance of the compound] which results in decreased expression of LIMS2 mRNA (PMID 35301059)
- [the compound Chloride results in increased abundance of the compound] which results in decreased expression of LINC00243 mRNA (PMID 35301059)
- [the compound Chloride results in increased abundance of the compound] which results in increased expression of LINC00273 mRNA (PMID 35301059)
- [the compound Chloride results in increased abundance of the compound] which results in increased expression of LINC00892 mRNA (PMID 31738976)
- [the compound Chloride results in increased abundance of the compound] which results in increased expression of LINC00942 mRNA (PMID 31738976)
- [the compound Chloride results in increased abundance of the compound] which results in increased expression of LINC01235 mRNA (PMID 29741670)
- [the compound Chloride results in increased abundance of the compound] which results in decreased expression of LINC01276 mRNA (PMID 35301059)
- [the compound Chloride results in increased abundance of the compound] which results in increased expression of LINC01429 mRNA (PMID 35301059)
- [the compound Chloride results in increased abundance of the compound] which results in increased expression of LINC01583 mRNA (PMID 36602393)
- [the compound Chloride results in increased abundance of the compound] which results in decreased expression of LINC01587 mRNA (PMID 35301059)
- [the compound Chloride results in increased abundance of the compound] which results in decreased expression of LINC02436 mRNA (PMID 35301059)
- [the compound Chloride results in increased abundance of the compound] which results in decreased expression of LINC02912 mRNA (PMID 35301059)
- [the compound Chloride results in increased abundance of the compound] which results in decreased expression of LINGO2 mRNA (PMID 35301059)
- [the compound Chloride results in increased abundance of the compound] which results in decreased expression of LINGO3 mRNA (PMID 35301059)
- [the compound Chloride results in increased abundance of the compound] which results in decreased expression of LIPI mRNA (PMID 35301059)
- [the compound Chloride results in increased abundance of the compound] which results in decreased expression of LIPN mRNA (PMID 35301059)
- 2-bromopalmitate inhibits the reaction [[the compound Chloride results in increased abundance of the compound] which results in increased palmitoylation of LMAN1 protein] (PMID 38195004)
- [the compound Chloride results in increased abundance of the compound] which results in increased palmitoylation of LMAN1 protein (PMID 38195004)
- [the compound Chloride results in increased abundance of the compound] which results in decreased expression of LMLN mRNA (PMID 35301059)
- [the compound Chloride results in increased abundance of the compound] which results in decreased expression of LMX1A mRNA (PMID 35301059)
- [the compound Chloride results in increased abundance of the compound] which results in decreased expression of LOXL2 mRNA (PMID 29741670)
- [the compound Chloride results in increased abundance of the compound] which results in decreased expression of LPAR3 mRNA (PMID 35301059)
- [the compound Chloride results in increased abundance of the compound] which results in decreased expression of LPCAT1 mRNA (PMID 35301059)
- [the compound Chloride results in increased abundance of the compound] which results in decreased expression of LPCAT2 mRNA (PMID 35301059)
- [the compound Chloride results in increased abundance of the compound] which results in decreased expression of LPIN1 mRNA (PMID 29741670)
- [the compound Chloride results in increased abundance of the compound] which results in decreased expression of LPP mRNA (PMID 35301059)
- LRG1 protein binds to the compound (PMID 23896426)
- [the compound Chloride results in increased abundance of the compound] which results in increased expression of LRIG1 mRNA (PMID 35301059)
- [the compound Chloride results in increased abundance of the compound] which results in decreased expression of LRP1 mRNA (PMID 29741670)
- [the compound Chloride results in increased abundance of the compound] which results in increased expression of LRP12 mRNA (PMID 35301059)
- [the compound Chloride results in increased abundance of the compound] which results in increased expression of LRP6 mRNA (PMID 35301059)
- [the compound Chloride results in increased abundance of the compound] which results in decreased expression of LRP8 mRNA (PMID 35301059)
- 2-bromopalmitate inhibits the reaction [[the compound Chloride results in increased abundance of the compound] which results in increased palmitoylation of LRRC15 protein] (PMID 38195004)
- [the compound Chloride results in increased abundance of the compound] which results in increased palmitoylation of LRRC15 protein (PMID 38195004)
- [the compound Chloride results in increased abundance of the compound] which results in decreased expression of LRRC32 mRNA (PMID 29741670)
- [the compound Chloride results in increased abundance of the compound] which results in decreased expression of LRRC37A3 mRNA (PMID 35301059)
- [the compound Chloride results in increased abundance of the compound] which results in decreased expression of LRRC38 mRNA (PMID 35301059)
- [the compound Chloride results in increased abundance of the compound] which results in increased expression of LRRC58 mRNA (PMID 35301059)
- 2-bromopalmitate inhibits the reaction [[the compound Chloride results in increased abundance of the compound] which results in increased palmitoylation of LRRC59 protein] (PMID 38195004)
- [the compound Chloride results in increased abundance of the compound] which results in increased expression of LRRC59 mRNA (PMID 35301059)
- [the compound Chloride results in increased abundance of the compound] which results in increased palmitoylation of LRRC59 protein (PMID 38195004)
- [the compound Chloride results in increased abundance of the compound] which results in decreased expression of LRRC74A mRNA (PMID 35301059)
- [the compound Chloride results in increased abundance of the compound] which results in decreased expression of LRRC75B mRNA (PMID 35301059)
- [the compound Chloride results in increased abundance of the compound] which results in increased expression of LRRK2 mRNA (PMID 35301059)
- [the compound Chloride results in increased abundance of the compound] which results in decreased expression of LRRTM2 mRNA (PMID 35301059)
- [the compound Chloride results in increased abundance of the compound] which results in decreased expression of LRRTM4 mRNA (PMID 35301059)
- [the compound Chloride results in increased abundance of the compound] which results in decreased expression of LRSAM1 mRNA (PMID 35301059)
- [the compound Chloride results in increased abundance of the compound] which results in increased expression of LSM1 mRNA (PMID 35301059)
- [the compound Chloride results in increased abundance of the compound] which results in decreased expression of LSM12 mRNA (PMID 35301059)
- [the compound Chloride results in increased abundance of the compound] which results in decreased expression of LTA mRNA (PMID 35301059)
- [the compound Chloride results in increased abundance of the compound] which results in increased expression of LTAP1 mRNA (PMID 35301059)
- [the compound Chloride results in increased abundance of the compound] which results in decreased expression of LTBP1 mRNA (PMID 29741670)
- the compound inhibits the reaction [Fulvestrant results in decreased expression of LTBP1 mRNA] (PMID 31646340)
- [the compound Chloride results in increased abundance of the compound] which results in decreased expression of LTBP3 mRNA (PMID 29741670)
- Fulvestrant inhibits the reaction [the compound results in decreased expression of LTF mRNA] (PMID 31646340)
- [the compound Chloride results in increased abundance of the compound] which results in decreased expression of LUC7L3 mRNA (PMID 35301059)
- [the compound Chloride results in increased abundance of the compound] which results in decreased expression of LY6G6E mRNA (PMID 35301059)
- [the compound Chloride results in increased abundance of the compound] which results in increased expression of LY6K mRNA (PMID 31738976)
- [the compound Chloride results in increased abundance of the compound] which results in decreased expression of LY75-CD302 mRNA (PMID 35301059)

Compound: Cadmium (MeSH D002104)
